Reactions and enzymes of one metabolic pathway
- thioredoxin:protein disulfide reductase (EC 1.8.4.16): oxidized thioredoxin + [reduced DsbD protein] = reduced thioredoxin + [oxidized DsbD protein]
   note: natural substrates, generic, protein
   ids: MetaCyc RXN-20161
- no enzyme assigned: protoheme + CcmCDE complex + oxidized electron carrier + H+ = heme(III)-bound CcmCDE complex + reduced one electron carrier
   note: natural substrates, generic
   ids: MetaCyc RXN-21407
- no enzyme assigned: ATP + CcmAB complex + heme(III)-bound CcmCDE complex = CcmABCD complex + heme(III)-bound CcmE protein + ADP + phosphate
   note: natural substrates, protein
   ids: MetaCyc RXN-21408
- thioredoxin:protein disulfide reductase (EC 1.8.4.16): apo-[c-type cytochrome]--CcmH disulfide = apo-[c-type cytochrome] with reduced L-cysteine residues + CcmH protein with an internal disulfide bridge
   note: natural substrates, generic, protein
   ids: MetaCyc RXN-21422
- no enzyme assigned: apo-[c-type cytochrome]--CcmH disulfide + heme(III)-bound CcmE protein = CcmE-[c-type cytochrome--CcmH disulfide] complex
   note: natural substrates, protein
   ids: MetaCyc RXN-21423
- no enzyme assigned: CcmG protein with reduced cysteine residues + CcmE-[c-type cytochrome--CcmH disulfide] complex + electron-transfer quinol = CcmH-CcmG disulfide + c-type cytochrome + c-type cytochrome biogenesis protein CcmE + electron-transfer semiquinone + H+
   note: natural substrates, generic, protein
   ids: MetaCyc RXN-21424
- protein dithiol oxidoreductase (disulfide-forming) (EC 1.8.4.15): [oxidized DsbA protein] + apo-[c-type cytochrome] with reduced L-cysteine residues = [reduced DsbA protein] + apo-[c-type cytochrome] with a dislufide bridge
   note: natural substrates, generic, protein
   ids: MetaCyc RXN-21426
- thioredoxin:protein disulfide reductase (EC 1.8.4.16): [oxidized DsbD protein] + CcmG protein with reduced cysteine residues = [reduced DsbD protein] + CcmG protein with an internal disulfide bridge
   note: natural substrates, generic, protein
   ids: MetaCyc RXN-21410
- thioredoxin:protein disulfide reductase (EC 1.8.4.16): CcmG protein with an internal disulfide bridge + apo-[c-type cytochrome] with reduced L-cysteine residues = CcmG protein with reduced cysteine residues + apo-[c-type cytochrome] with a dislufide bridge
   note: natural substrates, generic, protein
   ids: MetaCyc RXN-21421
- no enzyme assigned: apo-[c-type cytochrome] with reduced L-cysteine residues = apo-[c-type cytochrome] with reduced L-cysteine residues
   note: natural substrates, generic, protein
   ids: MetaCyc TRANS-RXN-403
- no enzyme assigned: CcmH-CcmG disulfide = CcmG protein with an internal disulfide bridge + CcmH protein with reduced cysteine residues
   note: natural substrates, generic, protein
   ids: MetaCyc RXN-21425
Gene names in square brackets are Swiss-Prot proteins with that EC number.

Pathway: cytochrome c biogenesis (system I type) (MetaCyc pathway; reactions matched in BKMS-react)